Type: synthetic organic

Targets:
GAT1 [SLC6A1] (inhibitor, inhibition, selective; pIC50 6.0; human; PMID 37052238)
GAT1 [SLC6A1] (inhibitor, inhibition; pKd 6.2; human; PMID 37052238)

Ligand: E2730